linalool biosynthesis I

Organisms with evidence: Saccharomyces cerevisiae, Homo sapiens, Hevea brasiliensis, Penicillium aethiopicum, Arabidopsis thaliana, Methanothermobacter marburgensis str. Marburg, Mentha x piperita, Capsicum annuum, Artemisia annua, Escherichia coli str. K-12 substr. MG1655, Ips pini, Clarkia breweri, Aspergillus stellatus, Solanum lycopersicum, Picea abies, Mentha aquatica, Lavandula angustifolia, Zea mays
Source: MetaCyc

Reaction steps:
1. prenyl diphosphate + isopentenyl diphosphate => geranyl diphosphate + diphosphate (EC 2.5.1.1; GPPSYN-RXN)
   enzyme: dimethylallyltransferase [Saccharomyces cerevisiae], encoded by FPP1 (YJL167W); located in cytoplasm
   enzyme: dimethylallyltransferase [Homo sapiens], encoded by FDPS (P14324); cofactors: Mg2+
   enzyme: geranyl pyrophosphate synthase [Hevea brasiliensis], encoded by hbgg (Q94ID7)
   enzyme: geranyl diphosphate synthase [Penicillium aethiopicum], encoded by VrtD (D7PHZ5)
   enzyme: geranylpyrophosphate synthase [Arabidopsis thaliana], encoded by GPPS (At2g34630); located in chloroplast
   enzyme: dimethylallyltranstransferase [Methanothermobacter marburgensis], encoded by idsA (MTBMA_c05390); activated by Mn2+ (allosteric), Mg2+ (allosteric)
   enzyme: geranyl pyrophosphate synthase [Mentha x piperita], encoded by GPPS-lsu (Q9SBR3) + GPPS-ssu (Q9SBR4); inhibited by zoledronate (competitive), pamidronate, minodronate (competitive), alendronate, herbicide 14A, risedronate
   enzyme: geranyl diphosphate synthase, gene not recorded (protein GPPS.SSU + GPPS.LSU)
   enzyme: geranyl diphosphate synthase, gene not recorded (protein stellata-2,6,19-triene synthase); cofactors: Mg2+
   enzyme: geranyl pyrophosphate synthase [Capsicum annuum], encoded by GGPPS (P80042)
   enzyme: dimethylallyltransferase [Homo sapiens], encoded by GGPS1 (O95749)
   enzyme: dimethylallyltranstransferase [Artemisia annua], encoded by FPS1 (CTI12_AA043570)
   enzyme: dimethylallyltranstransferase [Arabidopsis thaliana], encoded by FPS1 (At5g47770)
   enzyme: geranyl diphosphate synthase [Escherichia coli], encoded by ispA (b0421); cofactors: Mg2+; inhibited by iodoacetamide; located in cytosol
   enzyme: geranyl diphosphate synthase [Ips pini], encoded by GPPS (Q58GE8)
   enzyme: geranyl diphosphate synthase [Clarkia breweri], encoded by GPPS.LSU, GPPS.SSU
   enzyme: geranyl diphosphate synthase [Aspergillus stellatus], encoded by Stl-SS
2. geranyl diphosphate + H2O => (3R)-linalool + diphosphate (EC 4.2.3.26; 4.2.3.26-RXN)
   enzyme: linalool synthase, gene not recorded
   enzyme: (R)-linalool synthase [Solanum lycopersicum], encoded by MTS1 (Solyc01g105890); cofactors: Mg2+
   enzyme: (3R)-linalool synthase [Picea abies], encoded by TPS-Lin (Q675L2)
   enzyme: linalool synthase [Mentha aquatica], encoded by LinS (Q8H2B4); cofactors: Mg2+
   enzyme: (R)-linalool synthase [Lavandula angustifolia], encoded by LaLINS (Q2XSC5); cofactors: Mn2+
   enzyme: R-linalool synthase [Zea mays], encoded by TPS1 (GRMZM2G049538)
   enzyme: (R)-linalool synthase [Artemisia annua], encoded by QH1

Genes (21): FPP1, FDPS, hbgg, VrtD, GPPS, idsA, GPPS-lsu, GPPS-ssu, GGPPS, GGPS1, FPS1, ispA, GPPS.LSU, GPPS.SSU, Stl-SS, MTS1, TPS-Lin, LinS, LaLINS, TPS1, QH1

Identifier: PWY-7182
Pathway class: Monoterpenoid Biosynthesis
Part of: superpathway of linalool biosynthesis
Expected taxonomic range: Eukaryota
Expected taxonomic range: Eukaryota
Key reactions: (R)-linalool synthase
